Regulon: Zur regulon
Species: Beutenbergia cavernae DSM 12333
Database: RegPrecise 3
Biological process: Zinc homeostasis
Effector: Zinc ion, (Zn2+)
Regulator family: FUR
Regulator locus tag: Bcav_1772
Regulog: Zur - Micrococcineae
Regulator type: Transcription factor
Regulation mode: repressor
Size: 5 genes in 2 operons
Method: comparative genomics reconstruction; positions are relative to the first gene's start codon

Regulated operons:
- znuA-znuC-znuB-zur. Site: TTTTGACATCGGTTCTCATCT at -39 (score 4.6). Genes: znuA (Bcav_1775): Zinc ABC transporter, periplasmic-binding protein ZnuA; znuC (Bcav_1774): Zinc ABC transporter, ATP-binding protein ZnuC; znuB (Bcav_1773): Zinc ABC transporter, inner membrane permease protein ZnuB; zur (Bcav_1772): Zinc homeostasis transcriptional regulator Zur, Fur family.
- AAur_1965. Site: GAATGAGAATGACTCTCGTTA at -68 (score 5.1). Genes: AAur_1965 (Bcav_0090): WD40/YVTN repeat-like-containing domain.
